Organism: Nematostella vectensis (Starlet sea anemone)

Sub-pathway: protein N(6)-(lipoyl)lysine from octanoyl-[acyl-carrier-protein]
Step 2 of 2: Lipoyl synthase, mitochondrial, gene v1g225637, UniProt A7TDI2, EC 2.8.1.8
  [[Fe-S] cluster scaffold protein carrying a second [4Fe-4S](2+) cluster] + N(6)-octanoyl-L-lysyl-[protein] + 2 oxidized [2Fe-2S]-[ferredoxin] + 2 S-adenosyl-L-methionine + 4 H(+) = [[Fe-S] cluster scaffold protein] + N(6)-[(R)-dihydrolipoyl]-L-lysyl-[protein] + 4 Fe(3+) + 2 hydrogen sulfide + 2 5'-deoxyadenosine + 2 L-methionine + 2 reduced [2Fe-2S]-[ferredoxin] [RHEA:16585]
  Cofactors: [4Fe-4S] cluster
  Location: Mitochondrion
  Function: Catalyzes the radical-mediated insertion of two sulfur atoms into the C-6 and C-8 positions of the octanoyl moiety bound to the lipoyl domains of lipoate-dependent enzymes, thereby converting the octanoylated domains into lipoylated derivatives.
  Evidence for the pathway: by sequence model

Pathway: protein lipoylation via endogenous pathway (protein modification) in Nematostella vectensis (Starlet sea anemone).
